# Shikimate kinase 1 (aroK, PA5039); also called SK 1, Shikimate kinase I, SKI

Organism: Pseudomonas aeruginosa PAO1
Location: Cytoplasm (Probable)
General function: Involved in shikimate kinase activity
Specific function: Catalyzes the specific phosphorylation of the 3-hydroxyl group of shikimic acid using ATP as a cosubstrate

## Metabolites
Adenosine triphosphate; ADP; Hydrogen ion; Shikimate 3-phosphate; Shikimic acid

## Gene Ontology
Function: adenyl nucleotide binding; adenyl ribonucleotide binding; ATP binding; binding; catalytic activity; kinase activity; nucleoside binding; purine nucleoside binding; shikimate kinase activity; transferase activity; transferase activity, transferring phosphorus-containing groups